Ortholog: tRNA pseudouridine13 synthase
KEGG ortholog K06176
Symbol: truD, PUS7
EC: 5.4.99.27

[Diseases]
  Intellectual developmental disorder with short stature (H02346)

[Functional classification]
  KEGG Orthology (KO) > Brite Hierarchies > Protein families: genetic information processing > Transfer RNA biogenesis
  Enzymes > 5. Isomerases > 5.4  Intramolecular transferases > 5.4.99  Transferring other groups > 5.4.99.27  tRNA pseudouridine13 synthase
  Transfer RNA biogenesis > Eukaryotic type > tRNA modification factors > Psudouridine synthases
  Transfer RNA biogenesis > Prokaryotic type > tRNA modification factors > Psudouridine synthases

[Genes in model organisms]
  Homo sapiens (human): PUS7, PUS7L
  Mus musculus (house mouse): Pus7, Pus7l
  Drosophila melanogaster (fruit fly): Pus7
  Caenorhabditis elegans (nematode): CELE_B0024.11
  Saccharomyces cerevisiae (budding yeast): PUS7
  Arabidopsis thaliana (thale cress): AT3G04820
  Escherichia coli K-12 MG1655: truD
  Rattus norvegicus (rat): Pus7, Pus7l
  Danio rerio (zebrafish): 100536109, pus7, pus7l
  Schizosaccharomyces pombe (fission yeast): pus7
  Oryza sativa japonica (Japanese rice): 4324714, 9272465
  Pseudomonas aeruginosa PAO1: PA3626

[Cross-references]
  COG: COG0585
  GO: 0009982

[References]
  Hamma T and Ferre-D'Amare AR. Pseudouridine synthases. Chem Biol 13:1125-35 (2006) doi:10.1016/j.chembiol.2006.09.009
  Ma X et al. Pseudouridylation (Psi) of U2 snRNA in S. cerevisiae is catalyzed by an RNA-independent mechanism. EMBO J 22:1889-97 (2003) doi:10.1093/emboj/cdg191
